Reaction: dichlorochromopyrrolate (MNXM3261) + NH4(+) (MNXM729302) = 2 3-(7-chloroindol-3-yl)-2-iminopropanoate (MNXM734557)
Not balanced or not checked.
Compounds:
- dichlorochromopyrrolate (MNXM3261; chebi:59198), C22H11Cl2N3O4, charge -2, SMILES O=C([O-])C1=C(C2=CNC3=C2C=CC=C3Cl)C(C2=CNC3=C2C=CC=C3Cl)=C(C(=O)[O-])N1
- NH4(+) (MNXM729302; chebi:28938), H4N, charge 1, SMILES [H][N+]([H])([H])[H]
- 3-(7-chloroindol-3-yl)-2-iminopropanoate (MNXM734557; chebi:59194), C11H9ClN2O2, charge 0, SMILES [NH2+]=C(CC1=CNC2=C1C=CC=C2Cl)C(=O)[O-]

The same reaction in each source database:
- ModelSEED: 2 2-Imino-3-(7-chloroindol-3-yl)propanoate = NH3 + 3 H+ + 3,4-Bis(7-chloroindol-3-yl)pyrrole-2,5-dicarboxylate

Names: 2-imino-3-(7-chloroindol-3-yl)propanoate ammonia-lyase (dichlorochromopyrrolate-forming); RXN-10844.c; RebD; chromopyrrolate synthase; chromopyrrolic acid synthase
EC numbers: 4.3.1.26 (Transferred entry: 1.21.98.2)
Source identifiers: ModelSEED rxn21154
MetaNetX MNXR175846
